Candidate Homo sapiens genes, from OCR of the figure and alias matching: KEAP1, GABPA, NFE2L2, IRF6, IL6, IL13, TNF

Caption: Schematic illustration of effect of UA in LPS-induced ALL.
Paper: Urolithin A (UA) attenuates ferroptosis in LPS-induced acute lung injury in mice by upregulating Keap1-Nrf2/HO-1 signaling pathway. Lejing Lou, et al. Front Pharmacol. 2023;14:1067402. PMC10034769, F9
Pathway figure: Urolithin A (UA) attenuates ferroptosis in LPS-induced acute lung injury in mice by upregulating Keap1-Nrf2/HO-1 signaling pathway
